A biosynthetic gene cluster
Organism: Streptomyces collinus (NCBI taxon 42684)
Biosynthetic class: PKS
Locus: AF293354.1
Annotation: completeness unknown, quality questionable.

Genes, in cluster order
- AAG26878.1: PKSA putative hydroxylase. predicted role: biosynthetic, additional
- AAG26879.1: PKSA beta-ketoacylsynthase subunit alpha. predicted role: biosynthetic; domain order PKS_KS(Iterative-KS)
- AAG26880.1: PKSA beta-ketoacylsynthase subunit beta. predicted role: biosynthetic; domain order PKS_KS(Iterative-KS)
- AAG26884.1: type-II polyketide synthase acyl carrier protein. predicted role: biosynthetic, additional; domain order PP-binding
- AAG26881.1: PKSA putative cyclase I. predicted role: biosynthetic, additional; domain order Polyketide_cyc2
- AAG26882.1: PKSA putative cyclase II. predicted role: biosynthetic, additional
- AAG26883.1: PKSA putative O-methyltransferase

References: doi:10.7164/antibiotics.54.239

This cluster makes spore pigment (MIBiG BGC0000272).

Compounds
- spore pigment